# 5-O-Caffeoylshikimic acid
KEGG compound C10434

Properties
  Formula: C16H16O8
  Exact mass: 336.0845
  Mol weight: 336.29

Reactions
  4-Coumaroylshikimate + [Reduced NADPH---hemoprotein reductase] + Oxygen <=> 5-O-Caffeoylshikimic acid + [Oxidized NADPH---hemoprotein reductase] + H2O (R06582, EC 1.14.14.96)
  5-O-Caffeoylshikimic acid + CoA <=> Caffeoyl-CoA + Shikimate (R07433, EC 2.3.1.133)
  5-O-Caffeoylshikimic acid + H2O <=> Caffeate + Shikimate (R10701, EC 3.1.1.-)

Pathways
  Phenylpropanoid biosynthesis (map00940)
  Flavonoid biosynthesis (map00941)
  Stilbenoid, diarylheptanoid and gingerol biosynthesis (map00945)
  Metabolic pathways (map01100)
  Biosynthesis of secondary metabolites (map01110)

Modules
  Monolignol biosynthesis, phenylalanine/tyrosine => monolignol (M00039)

Classification
  Phytochemical compounds > Phenylpropanoids > Monolignols > Caffeate derivatives

Cross-references
  CAS: 73263-62-4
  PubChem: 12619
  ChEBI: 2106
  KNApSAcK: C00002720
  J-GLOBAL: J139.306E
